MNXR135302: reaction in the MetaNetX namespace

Reaction: AH2 + coproporphyrin III = A + coproporphyrinogen III
Not balanced or not checked.

The same reaction in each source database:
- ModelSEED rxn06613: CoproporphyrinogenIII + A = 6 H+ + Coproporphyrin III + AH2
